Relations of Homo sapiens HARS2 in KEGG, through Pathway Commons
These relations were computed from reaction records, so a cited paper may support only one of the underlying steps.

HARS2 catalyses a step that follows the step catalysed by CARNS1; HAL.
HARS2 catalyses a step that precedes the step catalysed by ACSL4; ACSM5; ACSS2; ADK; ADPGK; ASNS; ASS1; CARNS1; DCK; FBP1; GMPS; HLCS; LIPT1; NADSYN1; NME1; NME1-NME2; NME2; NME3; NME4; NME5; NME6; NME7; NT5C; PAPSS2; PKLR.
HARS2 catalyses a step that precedes the step catalysed by PKM; PPCS; SEPHS1; SLC27A5.